An enzyme

## Reaction
* 5-nitrosalicylate + O2 = 2-oxo-3-(5-oxofuran-2-ylidene)propanoate + nitrite (overall reaction)
* (1a) 5-nitrosalicylate + O2 = 4-nitro-6-oxohepta-2,4-dienedioate
* (1b) 4-nitro-6-oxohepta-2,4-dienedioate = 2-oxo-3-(5-oxofuran-2-ylidene)propanoate + nitrite (spontaneous)

## Reactions in KEGG
* 5-Nitrosalicylate + Oxygen <=> 2-Oxo-3-(5-oxofuran-2-ylidene)propanoate + Nitrite (R10109)
* 5-Nitrosalicylate + Oxygen <=> 4-Nitro-6-oxohepta-2,4-dienedioate (R10110)
* 4-Nitro-6-oxohepta-2,4-dienedioate <=> 2-Oxo-3-(5-oxofuran-2-ylidene)propanoate + Nitrite (R10111)

## Substrates
* 5-nitrosalicylate; O2; 4-nitro-6-oxohepta-2,4-dienedioate

## Products
* 2-oxo-3-(5-oxofuran-2-ylidene)propanoate; nitrite; 4-nitro-6-oxohepta-2,4-dienedioate

This enzyme is 5-nitrosalicylate dioxygenase.
EC 1.13.11.64
Class: Oxidoreductases > Acting on single donors with incorporation of molecular oxygen (oxygenases) > With incorporation of two atoms of oxygen
Systematic name: 5-nitrosalicylate:oxygen 1,2-oxidoreductase (ring-opening)
Also called: naaB (gene name); 5-nitrosalicylate:oxygen 1,2-oxidoreductase (decyclizing)

## Comment
* The enzyme, characterized from the soil bacterium Bradyrhizobium sp. JS329, is involved in the pathway of 5-nitroanthranilate degradation. It is unusual in being able to catalyse the ring fission without the requirement for prior removal of the nitro group. The product undergoes spontaneous lactonization, with concurrent elimination of the nitro group.

## Orthologs
* 5-nitrosalicylate dioxygenase (naaB, K18250)

## History
* EC 1.13.11.64 created 2012

## References
* Qu Y and Spain JC. Biodegradation of 5-nitroanthranilic acid by Bradyrhizobium sp. strain JS329. Appl Environ Microbiol 76:1417-22 (2010) PMID:20081004
* Qu Y and Spain JC. Molecular and biochemical characterization of the 5-nitroanthranilic acid degradation pathway in Bradyrhizobium sp. strain JS329. J Bacteriol 193:3057-63 (2011) PMID:21498645
